# checkpoint lag3
Organism: Homo sapiens
Source: ICELLNET, functional category of intercellular communication
Parent category: receptor

Members (1):
- LAG3